OptFlux repository model iVW583: Starch and sucrose metabolism
Organism: an organism that the file does not name
11 reactions and 10 genes.

- G6P + UDPG => TRE6P + UDP in the cytoplasm. alpha,alpha-trehalose-phosphate synthase (UDP-forming) (EC 2.4.1.15), encoded by Contig2117.orf6.
- TRE6P <=> bDG6P + bDGLC in the cytoplasm. alpha,alpha-phosphotrehalase (EC 3.2.1.93), encoded by Contig1843.orf6.
- MLT + PI => G1P + GLC in the cytoplasm. 4-alpha-glucanotransferase (EC 2.4.1.25), encoded by Contig1616.orf2.
- ATP + G1P => ADPG + PPI in the cytoplasm. glucose-1-phosphate adenylyltransferase (EC 2.7.7.27), encoded by Contig1506.orf4.
- MLT => 2 GLC in the cytoplasm. alpha-glucosidase (EC 3.2.1.20), encoded by Contig1843.orf6.
- MLT => 2 GLC in the cytoplasm. alpha-glucosidase (EC 3.2.1.20), encoded by Contig1979.orf4.
- CELB => 2 bDGLC in the cytoplasm. beta-glucosidase (EC 3.2.1.21), encoded by Contig1135.orf2.
- CELB => 2 bDGLC in the cytoplasm. beta-glucosidase (EC 3.2.1.21), encoded by Contig1214.orf1.
- CELB => 2 bDGLC in the cytoplasm. beta-glucosidase (EC 3.2.1.21), encoded by Contig1874.orf5.
- CELB => 2 bDGLC in the cytoplasm. beta-glucosidase (EC 3.2.1.21), encoded by Contig1990.orf1.
- CELB => 2 bDGLC in the cytoplasm. beta-glucosidase (EC 3.2.1.21), encoded by Contig2099.orf19.